iCstr1197FB23 (BioModels MODEL2304270003): Reactions with no subsystem (part 4 of 7)
Organism: Corynebacterium striatum
966 reactions and 412 genes.

- Decanoate (n-C10:0) (dca_e) <-> Decanoate (n-C10:0) (dca_p) in the default. Decanoate transport via diffusion (extracellular to periplasm), no gene assigned. MetaNetX MNXR97181.
- ATP + CoA + Decanoate (n-C10:0) + H+ -> AMP + Decanoyl-CoA (n-C10:0CoA) + H+ + Diphosphate in the default. Fatty-acid-CoA ligase (decanoate transport via vectoral Co-A coupling), encoded by I6J27_01040 or I6J27_01055. MetaNetX MNXR99142.
- Decanoyl-CoA (n-C10:0CoA) + H2O -> CoA + Decanoate (n-C10:0) + H+ in the default. Fatty-acid-CoA thioesterase (decanoate) (EC 3.1.2.2), encoded by I6J27_08755. MetaNetX MNXR99127.
- CTP + H2O + H+ -> Ammonium + UTP in the default. DCTP deaminase (EC 3.5.4.13), encoded by I6J27_04460. Rhea 30335, 30336; KEGG R00568; MetaNetX MNXR97202.
- Dodecanoate (n-C12:0) (ddca_e) -> Dodecanoate (n-C12:0) (ddca_p) in the default. Fatty acid (dodecanoate) transport via facilitated irreversible diffusion (extracellular to periplasm), no gene assigned. MetaNetX MNXR97211.
- Dihydroneopterin -> 2 Amino 4 hydroxy 6 hydroxymethyl 7 8 dihydropteridine + Glycolaldehyde in the default. Dihydroneopterin aldolase, encoded by I6J27_04945. MetaNetX MNXR138235.
- 2 Amino 4 hydroxy 6 hydroxymethyl 7 8 dihydropteridine + ATP -> 2 Amino 4 hydroxy 6 hydroxymethyl 7 8 dihydropteridine diphosphate + AMP + H+ in the default. 2-amino-4-hydroxy-6-hydroxymethyldihydropteridine diphosphokinase, encoded by I6J27_04950. MetaNetX MNXR138523.
- (S)-Dihydroorotate + Ubiquinone-8 -> Orotate + Ubiquinol-8 in the default. Dihydoorotic acid dehydrogenase (quinone8), encoded by I6J27_09630. Rhea 28687, 28688; MetaNetX MNXR97418.
- (S)-Dihydroorotate + O2 -> Hydrogen peroxide + Orotate in the default. Dihydoorotic acid dehydrogenase  irreversible (EC 1.3.99.11), encoded by I6J27_09630. Rhea 15441, 15442; MetaNetX MNXR97426.
- 4,5-dihydroxy-2,3-pentanedione -> H2O + 4-hydroxy-5-methyl-3(2H)-furanone + H+ in the default. 4,5-dihydroxy-2,3-pentanedione cyclization (spontaneous), spontaneous (no gene). MetaNetX MNXR97441.
- Ala L asp L + ATP + H2O -> ADP + Ala L asp L + H+ + Phosphate in the default. Dipeptide transport via ABC system  ala asp, encoded by I6J27_10605 or I6J27_06175. Rhea 37263, 37264; MetaNetX MNXR97467.
- ATP + Gly glu L + H2O -> ADP + Gly glu L + H+ + Phosphate in the default. Dipeptide transport via ABC system  gly glu, encoded by I6J27_10605 or I6J27_06175. MetaNetX MNXR97468.
- ATP + H2O + Met L ala L C8H16N2O3S -> ADP + H+ + Met L ala L C8H16N2O3S + Phosphate in the default. Dipeptide transport via ABC system  met ala, encoded by I6J27_10605 or I6J27_06175. MetaNetX MNXR97470.
- ATP + Gly asp L + H2O -> ADP + Gly asp L + H+ + Phosphate in the default. Dipeptide transport via ABC system  gly asp, encoded by I6J27_10605 or I6J27_06175. MetaNetX MNXR142734.
- ATP + Gly pro L + H2O -> ADP + Gly pro L + H+ + Phosphate in the default. Dipeptide transport via ABC system  gly pro L, encoded by I6J27_10605 or I6J27_06175. MetaNetX MNXR97472.
- Gly pro L + H2O -> Glycine + L-Proline in the default. Aminopeptidase, encoded by I6J27_08975.
- ATP + Cys Gly + H2O -> ADP + Cys Gly + H+ + Phosphate in the default. Dipeptide transport via ABC system  cgly, encoded by I6J27_10605 or I6J27_06175. MetaNetX MNXR96656.
- Ala L glu L + ATP + H2O -> ADP + Ala L glu L + H+ + Phosphate in the default. Dipeptide transport via ABC system  ala glu, encoded by I6J27_10605 or I6J27_06175. MetaNetX MNXR97474.
- ATP + Gly asn L + H2O -> ADP + Gly asn L + H+ + Phosphate in the default. Dipeptide transport via ABC system  gly asn, encoded by I6J27_10605 or I6J27_06175. MetaNetX MNXR97479.
- FAD + H2O + D-Lysine -> 6-Amino-2-oxohexanoate + FADH2 + Ammonium + 2 H+ in the default. D Amino acid dehydrogenase, encoded by I6J27_08435.
- ATP + Deoxyribose + H2O -> ADP + Deoxyribose + H+ + Phosphate in the default. Deoxyribose transport via ABC system, encoded by I6J27_13155 and I6J27_05695. MetaNetX MNXR97782.
- H+ (h_e) + D-Serine (ser__D_e) -> H+ (h_c) + D-Serine (ser__D_c) in the default. D-serine transport via proton symport, encoded by I6J27_12845. MetaNetX MNXR97798.
- FAD + H2O + D-Serine -> FADH2 + Hydroxypyruvate + Ammonium + 2 H+ in the default. D Amino acid dehydrogenase  ser D, encoded by I6J27_08435.
- NADP+ + D-Serine <-> 2-Aminomalonate semialdehyde + H+ + NADPH in the default. D-serine dehydrogenase, encoded by I6J27_02600. Rhea 30107, 30108; MetaNetX MNXR97797.
- NADP+ + L-Serine <-> 2-Aminomalonate semialdehyde + H+ + NADPH in the default. L-serine dehydrogenase (EC 1.1.1.276), encoded by I6J27_02600. Rhea 21596, 21597; KEGG R06126; MetaNetX MNXR101242.
- D-Lactate (lac__D_e) <-> D-Lactate (lac__D_p) in the default. D-lactate transport via diffusion (extracellular to periplasm), no gene assigned. MetaNetX MNXR97840.
- H+ (h_p) + D-Lactate (lac__D_p) -> H+ (h_c) + D-Lactate (lac__D_c) in the default. D-lactate transport via proton symport (periplasm), encoded by I6J27_10815. MetaNetX MNXR97838.
- D-Lactate + Ubiquinone-8 -> Pyruvate + Ubiquinol-8 in the default. D-lactate dehydrogenase, encoded by I6J27_09460 or I6J27_10950. Rhea 29079, 29080; MetaNetX MNXR101039.
- ATP + Fe2+ + H2O -> ADP + Fe2+ + H+ + Phosphate in the default. Iron (II) transport via ABC system, encoded by I6J27_13605 or I6J27_09260 or I6J27_12290 or I6J27_12295 or I6J27_12300 or I6J27_13440. MetaNetX MNXR99504.
- Fe2+ (fe2_e) -> Fe2+ (fe2_c) in the default. Iron  II  transport, encoded by I6J27_13605. Rhea 28486, 28487; MetaNetX MNXR99505.
- Iron (Fe3+) + GTP + H2O -> Iron (Fe3+) + GDP + H+ + Phosphate in the default. Iron (III) transport via ABC system (GTP) (periplasm), encoded by I6J27_13605. MetaNetX MNXR99513.
- Iron (Fe3+) (fe3_e) <-> Iron (Fe3+) (fe3_c) in the default. Ferric iron uptake, plasma membrane, encoded by I6J27_11555 or (I6J27_11550 and I6J27_08710). Rhea 34971, 34972; MetaNetX MNXR99522.
- ATP + Iron (Fe3+) + H2O -> ADP + Iron (Fe3+) + H+ + Phosphate in the default. Iron (III) transport via ABC system (EC 3.6.3.30), encoded by I6J27_00775 or I6J27_02720 or I6J27_02800 or I6J27_06345 or (I6J27_00775 and I6J27_02720) or (I6J27_02720 and I6J27_06345). Rhea 12332, 12333; MetaNetX MNXR99525.
- ATP + 2 Citrate + Iron (Fe3+) + H2O -> ADP + 2 Citrate + Iron (Fe3+) + H+ + Phosphate in the default. Iron  III  dicitrate transport via ABC system, encoded by I6J27_02800 or I6J27_06345 or (I6J27_13430 and I6J27_04545) or (I6J27_02800 and I6J27_06340) or (I6J27_06340 and I6J27_06345). MetaNetX MNXR99538.
- Fe-enterobactin (feenter_e) + H+ (h_p) -> Fe-enterobactin (feenter_p) + H+ (h_c) in the default. Fe-enterobactin transport via ton system (extracellular), no gene assigned. MetaNetX MNXR99549.
- ATP + Fe-enterobactin + H2O -> ADP + Fe-enterobactin + H+ + Phosphate in the default. Fe-enterobactin transport via ABC system (periplasm) (EC 3.6.3.34), encoded by (I6J27_13430 and I6J27_13440) or (I6J27_13430 and I6J27_13440 and I6J27_04555). MetaNetX MNXR99546.
- 2 Fe-enterobactin + Reduced FMN -> 2 Enterochelin + 2 Fe2+ + FMN C17H19N4O9P in the default. Fe-enterobactin reduction (Fe(III)-unloading), no gene assigned. MetaNetX MNXR99544.
- ATP + Enterochelin + H2O -> ADP + Enterochelin + H+ + Phosphate in the default. Enterochelin transport2 via ABC system periplasm, encoded by I6J27_09275 or I6J27_01695. MetaNetX MNXR99542.
- Enterochelin (enter_p) + H+ (h_p) -> Enterochelin (enter_e) + H+ (h_c) in the default. Enterochelin transport (secretion periplasm), no gene assigned. MetaNetX MNXR99548.
- N2-Formyl-N1-(5-phospho-D-ribosyl)glycinamide + 2 H+ + 5,6,7,8-Tetrahydrofolate -> N1-(5-Phospho-D-ribosyl)glycinamide + H2O + 5,10-Methenyltetrahydrofolate in the default. FGFT, encoded by I6J27_04695.
- 5-Formyltetrahydrofolate + H+ <-> H2O + 5,10-Methenyltetrahydrofolate in the default. MTAM_1, no gene assigned.
- D-Fructose + Phosphoenolpyruvate -> D-Fructose 1-phosphate + Pyruvate in the default. D-fructose transport via PEP:Pyr PTS, encoded by I6J27_08285 or (I6J27_08280 and I6J27_08295). MetaNetX MNXR99661.
- D-Fructose 1-phosphate + H2O -> D-Fructose + Phosphate in the default. D-fructose 1-phosphate phosphatase, encoded by I6J27_09605 or I6J27_04140.
- ATP + D-Fructose 1-phosphate -> ADP + D-Fructose 1,6-bisphosphate + H+ in the default. Fructose-1-phosphate kinase (EC 2.7.1.56), encoded by I6J27_08290. Rhea 14213, 14214; MetaNetX MNXR99652.
- D-Fructose 1,6-bisphosphate + H2O -> D-Fructose 6-phosphate + Phosphate in the default. Fructose-bisphosphatase (EC 3.1.3.11), encoded by I6J27_11340 or I6J27_12105 or I6J27_12375 or I6J27_04140. Rhea 11064, 11065; MetaNetX MNXR99465.
- D-Fructose 6-phosphate + H2O -> D-Fructose + Phosphate in the default. D-fructose 6-phosphate phosphatase, encoded by I6J27_09605 or I6J27_11710 or I6J27_04140. MetaNetX MNXR99077.
- ATP + D-Fructose 6-phosphate -> ADP + D-Fructose 1,6-bisphosphate + H+ in the default. Phosphofructokinase (EC 2.7.1.11), encoded by I6J27_10445. Rhea 16109, 16110; MetaNetX MNXR102507.
- D-Glucose 6-phosphate <-> D-Fructose 6-phosphate in the default. Glucose-6-phosphate isomerase (EC 5.3.1.9), encoded by I6J27_12020. MetaNetX MNXR102535.
- D-Fructose + Phosphoenolpyruvate -> D-Fructose 6-phosphate + Pyruvate in the default. Fructose transport via PEP:Pyr PTS (f6p generating), encoded by I6J27_08285. MetaNetX MNXR99662.
- D-Fructose (fru_e) <-> D-Fructose (fru_p) in the default. D-fructose transport via diffusion (extracellular to periplasm), no gene assigned. MetaNetX MNXR99663.
- D-Fructose + Phosphoenolpyruvate -> D-Fructose 1-phosphate + Pyruvate in the default. D-fructose transport via PEP:Pyr PTS (periplasm), encoded by I6J27_08295. MetaNetX MNXR99661.
- Fumarate (fum_p) + 3 H+ (h_p) -> Fumarate (fum_c) + 3 H+ (h_c) in the default. Fumarate transport via proton symport (3 H) (periplasm), encoded by I6J27_09265 or I6J27_09585 or I6J27_00750. MetaNetX MNXR99712.
- Fumarate (fum_e) + H+ (h_e) -> Fumarate (fum_c) + H+ (h_c) in the default. Fumarate reversible transport via symport, encoded by I6J27_10610. MetaNetX MNXR99713.
- Sn-Glycero-3-phosphoethanolamine (g3pe_e) <-> Sn-Glycero-3-phosphoethanolamine (g3pe_p) in the default. Glycero-3-phosphoethanolamine transport via diffusion (extracellular to periplasm), no gene assigned. MetaNetX MNXR99884.
- ATP + Sn-Glycero-3-phosphoethanolamine + H2O -> ADP + Sn-Glycero-3-phosphoethanolamine + H+ + Phosphate in the default. Sn-glycerol-3-phosphoethanolamine transport via ABC system (periplasm), no gene assigned. MetaNetX MNXR99883.
- L-Glutamate 5-phosphate + H+ + NADH -> L-Glutamate 5-semialdehyde + NAD+ + Phosphate in the default. Glutamate 5 semialdehyde dehydrogenase (EC 1.2.1.41), encoded by I6J27_06350. MetaNetX MNXR99898.
- D-Galactose (gal_e) <-> D-Galactose (gal_p) in the default. D-galactose transport via diffusion (extracellular to periplasm), no gene assigned. Rhea 34915, 34916; MetaNetX MNXR100025.
- ATP + D-Galactose + H2O -> ADP + D-Galactose + H+ + Phosphate in the default. D-galactose transport via ABC system (periplasm) (EC 3.6.3.17), encoded by I6J27_05690. MetaNetX MNXR100023.
- D-Galactose (gal_p) + H+ (h_p) -> D-Galactose (gal_c) + H+ (h_c) in the default. D-galactose transport in via proton symport (periplasm), encoded by I6J27_05505. Rhea 29019, 29020; MetaNetX MNXR100026.
- D-Glucosamine + Phosphoenolpyruvate -> D-Glucosamine 6-phosphate + Pyruvate in the default. D-glucosamine transport via PEP:Pyr PTS, encoded by I6J27_08280 and I6J27_08295. MetaNetX MNXR100034.
- Guanosine 3'-diphosphate 5'-triphosphate + H2O -> GTP + Diphosphate + H+ in the default. Guanosine 3'-diphosphate 5'-triphosphate 3'-diphosphatase (EC 3.1.7.2), no gene assigned. Rhea 33055, 33056; MetaNetX MNXR100094.
- D-Gluconate (glcn__D_e) + H+ (h_e) -> D-Gluconate (glcn__D_c) + H+ (h_c) in the default. D-gluconate transport via proton symport, reversible, encoded by I6J27_12975. Rhea 28831, 28832; MetaNetX MNXR100209.
- D-Gluconate (glcn__D_e) <-> D-Gluconate (glcn__D_p) in the default. D-gluconate transport via diffusion (extracellular to periplasm), no gene assigned. MetaNetX MNXR100210.
- D-Gluconate (glcn__D_p) + H+ (h_p) -> D-Gluconate (glcn__D_c) + H+ (h_c) in the default. D-gluconate transport via proton symport, reversible (periplasm), encoded by I6J27_12975. Rhea 28831, 28832; MetaNetX MNXR100209.
- D-Glucuronate (glcur_e) <-> D-Glucuronate (glcur_p) in the default. D-glucuronat transport via diffusion (extracellular to periplasm), no gene assigned. MetaNetX MNXR100235.
- D-Glucuronate (glcur_p) + H+ (h_p) -> D-Glucuronate (glcur_c) + H+ (h_c) in the default. D-glucuronate transport via proton symport, reversible (periplasm), encoded by I6J27_10965. Rhea 28955, 28956; MetaNetX MNXR100234.
- ATP + D-Glucose + H2O -> ADP + D-Glucose + H+ + Phosphate in the default. D-glucose transport via ABC system (EC 3.6.3.17), encoded by I6J27_13195 or (I6J27_13200 and I6J27_13210 and I6J27_13205). MetaNetX MNXR100236.
- H2O + Maltose 6'-phosphate <-> D-Glucose 6-phosphate + D-Glucose in the default. Maltose 6  phosphate glucosidase (EC 3.2.1.122), no gene assigned. Rhea 20421, 20422; KEGG R00838, R06115; MetaNetX MNXR101336.
- D-Glucose 6-phosphate + NADP+ <-> 6-phospho-D-glucono-1,5-lactone + H+ + NADPH in the default. Glucose 6-phosphate dehydrogenase (EC 1.1.1.363, 1.1.1.49), encoded by I6J27_09830. Rhea 15841, 15842; KEGG R00835; MetaNetX MNXR99907.
- D-Glucose 6-phosphate + UDPglucose -> H+ + Alpha,alpha'-Trehalose 6-phosphate + UDP in the default. Alpha,alpha-trehalose-phosphate synthase (UDP-forming) (EC 2.4.1.15), encoded by I6J27_05125. Rhea 18889, 18890; KEGG R00836, R06043; MetaNetX MNXR143415.
- D-Mannose <-> D-Glucose in the default. Manose epimerase, no gene assigned.
- D-Glucose + Phosphoenolpyruvate -> D-Glucose 6-phosphate + Pyruvate in the default. D-glucose transport via PEP:Pyr PTS, encoded by I6J27_04710 or (I6J27_08280 and I6J27_08295). MetaNetX MNXR100237.
- ATP + L-Glutamine + H2O -> ADP + L-Glutamine + H+ + Phosphate in the default. L-glutamine transport via ABC system (EC 3.6.3.21), encoded by I6J27_08995 or I6J27_05080 or I6J27_08990 or (I6J27_08205 and I6J27_08990) or (I6J27_04735 and I6J27_04895) or (I6J27_08205 and I6J27_08210 and I6J27_08215 and I6J27_08220). Rhea 29895, 29896; MetaNetX MNXR100258.
- L-Glutamine (gln__L_e) <-> L-Glutamine (gln__L_p) in the default. L-glutamine transport via diffusion (extracellular to periplasm), no gene assigned. MetaNetX MNXR100259.
- ATP + L-Glutamine + H2O -> ADP + L-Glutamine + H+ + Phosphate in the default. L-glutamine transport via ABC system (periplasm) (EC 3.6.3.21), encoded by (I6J27_08995 and I6J27_08990) or (I6J27_09000 and I6J27_12360) or (I6J27_09000 and I6J27_08990). Rhea 29895, 29896; MetaNetX MNXR100258.
- ATP + L-Glutamate + H2O -> ADP + L-Glutamate + H+ + Phosphate in the default. L-glutamate transport via ABC system (EC 3.6.3.21), encoded by I6J27_08995 or I6J27_08990 or (I6J27_08995 and I6J27_08990). Rhea 29035, 29036; MetaNetX MNXR100299.
- L-Glutamate (glu__L_e) + H+ (h_e) -> L-Glutamate (glu__L_c) + H+ (h_c) in the default. L glutamate transport via proton symport  reversible, encoded by I6J27_11245. MetaNetX MNXR100300.
- L-Glutamate (glu__L_e) + Sodium (na1_e) -> L-Glutamate (glu__L_c) + Sodium (na1_c) in the default. Na+/glutamate symport, encoded by I6J27_12410 or I6J27_04680. Rhea 29031, 29032; MetaNetX MNXR100285.
- L-Glutamate (glu__L_e) <-> L-Glutamate (glu__L_p) in the default. L-glutamate transport via diffusion (extracellular to periplasm), no gene assigned. MetaNetX MNXR100301.
- ATP + L-Glutamate + H2O -> ADP + L-Glutamate + H+ + Phosphate in the default. L-glutamate transport via ABC system (periplasm) (EC 3.6.3.21), encoded by I6J27_08205 or I6J27_08220 or (I6J27_08205 and I6J27_08570) or (I6J27_08205 and I6J27_08220). Rhea 29035, 29036; MetaNetX MNXR100299.
- L-Glutamate (glu__L_p) + Sodium (na1_p) -> L-Glutamate (glu__L_c) + Sodium (na1_c) in the default. Na+/glutamate symport (periplasm), encoded by I6J27_04680. Rhea 29031, 29032; MetaNetX MNXR100285.
- D-Glyceraldehyde (glyald_e) <-> D-Glyceraldehyde (glyald_c) in the default. Glyceraldehyde facilitated diffusion, encoded by I6J27_04130. MetaNetX MNXR100311.
- ATP + Glycine betaine + H2O -> ADP + Glycine betaine + H+ + Phosphate in the default. Glycine betaine transport via ABC system, encoded by I6J27_02800 or I6J27_04615 or (I6J27_04615 and I6J27_04620 and I6J27_04625 and I6J27_04630). Rhea 32783, 32784; MetaNetX MNXR100314.
- Glycine betaine + H2O + O2 -> N,N-Dimethylglycine + Formaldehyde + Hydrogen peroxide in the default. Glycine betaine demethylase, no gene assigned.
- N,N-Dimethylglycine + H2O + NAD+ <-> Formaldehyde + H+ + NADH + Sarcosine in the default. Dimethylglycine dehydrogenase, no gene assigned.
- Formaldehyde (fald_p) <-> Formaldehyde (fald_c) in the default. Formaldehyde transport via diffusion (periplasm), spontaneous (no gene). MetaNetX MNXR99238.
- Formaldehyde (fald_c) + H+ (h_p) -> Formaldehyde (fald_p) + H+ (h_c) in the default. Formaldehyde extrusion  pp, encoded by I6J27_13420 or I6J27_03905.
- Glycine betaine (glyb_c) + H+ (h_p) -> Glycine betaine (glyb_p) + H+ (h_c) in the default. Glycine betaine transport via proton antiport (periplasm), no gene assigned.
- ATP + Glycine betaine + H2O -> ADP + Glycine betaine + H+ + Phosphate in the default. Glycine betaine transport via ABC system (periplasm), encoded by I6J27_08570. Rhea 32783, 32784; MetaNetX MNXR100314.
- Glycine betaine (glyb_p) + H+ (h_p) -> Glycine betaine (glyb_c) + H+ (h_c) in the default. Glycine betaine transport via proton symport (periplasm), encoded by I6J27_03750. MetaNetX MNXR100315.
- Glycine betaine (glyb_e) <-> Glycine betaine (glyb_p) in the default. Glycine betaine transport via diffusion (extracellular to periplasm), no gene assigned. Rhea 28943, 28944; MetaNetX MNXR100317.
- Glycine betaine (glyb_e) + H+ (h_e) -> Glycine betaine (glyb_c) + H+ (h_c) in the default. Glycine betaine transport via proton symport, reversible, encoded by I6J27_06450 or I6J27_11785. MetaNetX MNXR100315.
- ATP + Glycerol 3-phosphate + H2O -> ADP + Glycerol 3-phosphate + H+ + Phosphate in the default. Sn-Glycerol 3-phosphate transport via ABC system (EC 3.6.3.20), encoded by I6J27_13195. Rhea 21668, 21669; MetaNetX MNXR100320.
- Glycerol 3-phosphate + Ubiquinone-8 -> Dihydroxyacetone phosphate + Ubiquinol-8 in the default. Glycerol-3-phosphate dehydrogenase (ubiquinone-8), encoded by I6J27_04125. Rhea 28751, 28752; MetaNetX MNXR99880.
- Dihydroxyacetone phosphate + H2O -> Dihydroxyacetone + Phosphate in the default. Alkaline phosphatase (EC 3.1.3.1, 3.1.3.2), encoded by I6J27_09605 or I6J27_09650. Rhea 51728, 51729; KEGG R01010; MetaNetX MNXR95764.
- CDP-1,2-dihexadecanoylglycerol + Glycerol 3-phosphate -> CMP + Phosphatidylglycerophosphate (dihexadecanoyl, n-C16:0) in the default. Phosphatidylglycerol synthase (n-C16:0) (EC 2.7.8.5), encoded by I6J27_08155. MetaNetX MNXR102592.
- ATP + H2O + Phosphatidylglycerophosphate (dihexadecanoyl, n-C16:0) -> ADP + H+ + Phosphatidylglycerophosphate (dihexadecanoyl, n-C16:0) + Phosphate in the default. Phosphatidylglycerophosphate transport via ABC system (n-C16:0, periplasm), encoded by I6J27_09280 or I6J27_06510. MetaNetX MNXR102553.
- H2O + Phosphatidylglycerophosphate (dihexadecanoyl, n-C16:0) -> Phosphatidylglycerol (dihexadecanoyl, n-C16:0) + Phosphate + H+ in the default. Phosphatidylglycerol phosphate phosphatase (periplasm, n-C16:0) (EC 3.1.3.27), no gene assigned. MetaNetX MNXR102563.
- 2 Phosphatidylglycerol (dihexadecanoyl, n-C16:0) <-> Cardiolipin (tetrahexadecanoyl, n-C16:0) + Glycerol in the default. Cardiolipin synthase (periplasmic, n-C16:0), encoded by I6J27_04765. MetaNetX MNXR96784.
- Cardiolipin (tetrahexadecanoyl, n-C16:0) + H2O -> H+ + 1,2-dihexadecanoyl-sn-glycerol 3-phosphate + Phosphatidylglycerol (dihexadecanoyl, n-C16:0) in the default. Cardiolipin hydrolase (periplasm, n-C16:0), no gene assigned. MetaNetX MNXR96777.
- H2O + 1,2-dihexadecanoyl-sn-glycerol 3-phosphate -> 1,2-Diacyl-sn-glycerol (dihexadecanoyl, n-C16:0) + Phosphate in the default. Phosphatidate phosphatase (periplasmic, n-C16:0) (EC 3.1.3.4), no gene assigned. MetaNetX MNXR102350.
- 1,2-Diacyl-sn-glycerol (dihexadecanoyl, n-C16:0) (12dgr160_p) -> 1,2-Diacyl-sn-glycerol (dihexadecanoyl, n-C16:0) (12dgr160_c) in the default. 1,2 diacylglycerol transport via flipping (periplasm to cytoplasm, n-C16:0), no gene assigned. MetaNetX MNXR94678.
- 1,2-Diacyl-sn-glycerol (dihexadecanoyl, n-C16:0) + ATP -> ADP + H+ + 1,2-dihexadecanoyl-sn-glycerol 3-phosphate in the default. Diacylglycerol kinase (n-C16:0) (EC 2.7.1.107), no gene assigned. MetaNetX MNXR97094.
- CTP + H+ + 1,2-dihexadecanoyl-sn-glycerol 3-phosphate -> CDP-1,2-dihexadecanoylglycerol + Diphosphate in the default. CDP-diacylglycerol synthetase (n-C16:0) (EC 2.7.7.41), encoded by I6J27_07905 or I6J27_08045. MetaNetX MNXR97157.
- CDP-1,2-dihexadecanoylglycerol + Myo-Inositol -> CMP + H+ + Phosphatidyl 1D myo inositol in the default. CDPPT160, encoded by I6J27_08725. MetaNetX MNXR96560.
- H2O + Phosphatidyl 1D myo inositol -> 1,2-Diacyl-sn-glycerol (dihexadecanoyl, n-C16:0) + H+ + 1D-myo-Inositol 1-phosphate in the default. PLCD, no gene assigned. MetaNetX MNXR102900.
- ATP + H2O + 1,2-dihexadecanoyl-sn-glycerol 3-phosphate -> ADP + H+ + 1,2-dihexadecanoyl-sn-glycerol 3-phosphate + Phosphate in the default. Phosphatidate transport via ABC system (n-C16:0, periplasm), encoded by I6J27_09280 or I6J27_06510. MetaNetX MNXR102307.
- Glycerol (glyc_c) <-> Glycerol (glyc_p) in the default. Glycerol transport via channel (periplasm), spontaneous (no gene). Rhea 29675, 29676; MetaNetX MNXR100343.
- H2O + Phosphatidylglycerophosphate (dihexadecanoyl, n-C16:0) -> Phosphatidylglycerol (dihexadecanoyl, n-C16:0) + Phosphate + H+ in the default. Phosphatidylglycerol phosphate phosphatase (n-C16:0) (EC 3.1.3.27), no gene assigned. MetaNetX MNXR102563.
- ATP + H2O + Phosphatidylglycerol (dihexadecanoyl, n-C16:0) -> ADP + H+ + Phosphatidylglycerol (dihexadecanoyl, n-C16:0) + Phosphate in the default. Phosphatidylglycerol transport via ABC system (n-C16:0, periplasm), encoded by I6J27_09280 or I6J27_06510. MetaNetX MNXR102519.
- Glycolate (glyclt_e) + H+ (h_e) -> Glycolate (glyclt_c) + H+ (h_c) in the default. Glycolate transport via proton symport, reversible, encoded by I6J27_10815. Rhea 29411, 29412; MetaNetX MNXR100334.
- Glycolate (glyclt_e) <-> Glycolate (glyclt_p) in the default. Glycolate transport via diffusion (extracellular to periplasm), no gene assigned. Rhea 29447, 29448; MetaNetX MNXR100333.
- Glycolate (glyclt_p) + H+ (h_p) -> Glycolate (glyclt_c) + H+ (h_c) in the default. Glycolate transport via proton symport, reversible (periplasm), encoded by I6J27_10815. Rhea 29411, 29412; MetaNetX MNXR100334.
- Glycolate (glyclt_p) + Sodium (na1_p) -> Glycolate (glyclt_c) + Sodium (na1_c) in the default. Glycolate transport via sodium symport (periplasm), encoded by I6J27_12150. MetaNetX MNXR100335.
- H2O + (R)-S-Lactoylglutathione -> Reduced glutathione + H+ + L-Lactate in the default. GLYCS_II, encoded by I6J27_02555.
- L-Lactate (lac__L_e) <-> L-Lactate (lac__L_c) in the default. LACLt2, encoded by I6J27_10815.
- 2 Ferricytochrome c C42H52FeN8O6S2 + L-Lactate -> 2 Ferrocytochrome c C42H53FeN8O6S2 + Pyruvate + 26 H+ in the default. L LACD, encoded by I6J27_12085. MetaNetX MNXR101095.
- 2 Ferrocytochrome c C42H53FeN8O6S2 + 0.5 O2 + 26 H+ -> 2 Ferricytochrome c C42H52FeN8O6S2 + H2O in the default. CYO1b, encoded by I6J27_07210 and I6J27_07220 and I6J27_09805 and I6J27_05540. MetaNetX MNXR96966.
- L-Lactate + Ubiquinone-8 -> Pyruvate + Ubiquinol-8 in the default. L-Lactate dehydrogenase (ubiquinone) (EC 1.1.2.3), encoded by I6J27_12085 or (I6J27_10820 and I6J27_10825 and I6J27_10830). MetaNetX MNXR101273.
- Glycerol (glyc_c) <-> Glycerol (glyc_e) in the default. Glycerol transport via channel, encoded by I6J27_04130. Rhea 29675, 29676; MetaNetX MNXR100343.
- L glycinylglutamine (glygln_e) <-> L glycinylglutamine (glygln_p) in the default. L Glycinylglutamine transport via diffusion  extracellular to periplasm, no gene assigned.
- ATP + L glycinylglutamine + H2O -> ADP + L glycinylglutamine + H+ + Phosphate in the default. L Glycinylglutamine  Gly Gln  transport via ABC system  periplasm, encoded by I6J27_06475 and I6J27_06480.
- L glycinylglutamine + H2O -> L-Glutamine + Glycine in the default. Aminopeptidase  Gly Gln, encoded by I6J27_07165.
- ATP + Gly-Gln + H2O -> ADP + Gly-Gln + H+ + Phosphate in the default. Dipeptide transport via ABC system gly-gln, encoded by I6J27_06175.
- L glycinylglutamate (glyglu_e) <-> L glycinylglutamate (glyglu_p) in the default. L Histidinylglycine transport via diffusion  extracellular to periplasm, no gene assigned.
- ATP + L glycinylglutamate + H2O -> ADP + L glycinylglutamate + H+ + Phosphate in the default. L Glycinylglutamate  Gly Glu  transport via ABC system  periplasm, encoded by I6J27_06475 and I6J27_06480.
- L glycinylglutamate + H2O -> L-Glutamate + Glycine in the default. Aminopeptidase  Gly Glu, encoded by I6J27_07165.
- ATP + Glycine-glycine-glutamine tripeptide + H2O -> ADP + Glycine-glycine-glutamine tripeptide + H+ + Phosphate in the default. Tripeptide transport, encoded by I6J27_06175.
- Glycine-glycine-glutamine tripeptide + H2O -> L-Glutamine + 2 Glycine in the default. Aminopeptidase, encoded by I6J27_08975.
- Glycylglycine (glygly_e) <-> Glycylglycine (glygly_p) in the default. L Glycinylglycine transport via diffusion  extracellular to periplasm, no gene assigned.
- ATP + Glycylglycine + H2O -> ADP + Glycylglycine + H+ + Phosphate in the default. L Glycinilglycine  Gly Gly  transport via ABC system  periplasm, encoded by I6J27_06475 and I6J27_06480.
- Glycylglycine + H2O -> 2 Glycine in the default. Hydrolysis of glycylycine for uptake, encoded by I6J27_07165. MetaNetX MNXR100345.
- ATP + Gly-Leu + H2O -> ADP + Gly-Leu + Phosphate + H+ in the default. Gly-Leu ABC transporters, encoded by I6J27_06175.
- L Glycinylmethionine (glymet_e) <-> L Glycinylmethionine (glymet_p) in the default. L Glycinylmethionine transport via diffusion  extracellular to periplasm, no gene assigned.
- ATP + L Glycinylmethionine + H2O -> ADP + L Glycinylmethionine + H+ + Phosphate in the default. L Glycinylmethionine  Gly Met  transport via ABC system  periplasm, encoded by I6J27_06475 and I6J27_06480.
- L Glycinylmethionine + H2O -> Glycine + L-Methionine in the default. Aminopeptidase  Gly Met, encoded by I6J27_07165.
- ATP + Gly-Met + H2O -> ADP + Gly-Met + H+ + Phosphate in the default. Dipeptide transport via ABC system gly-met, encoded by I6J27_06175.